Compound: Coronatine
KEGG compound C16790

## Properties
* Formula: C18H25NO4
* Exact mass: 319.1784
* Mol weight: 319.39

## Classification
* Lipids > PK  Polyketides > PK14 Non-ribosomal peptide/polyketide hybrids

## Cross-references
* CAS: 62251-96-1
* PubChem: 96023314
* KNApSAcK: C00000367
* NIKKAJI: J57.969F
